Fatty acid biosynthesis
Source: KEGG, through Pathway Commons. Organism: Homo sapiens.
Linked maps: Citrate cycle (TCA cycle); Lipoic acid metabolism; Pyruvate metabolism; beta-Alanine metabolism
The pairs below are inferred automatically from reactions and complexes. Any citations are for those, not for the pair itself.

Binary relations derived from the pathway's reactions:
- ACACA catalyses a step that precedes the step catalysed by ELOVL6 [PMID 7732023, 9099716, 10677481, 11567032, 16854592, 17223360 and 10 more].
- ELOVL2 catalyses a step that precedes the step catalysed by ELOVL6, FASN, OLAH, OXSM.
- ELOVL6 catalyses a step that precedes the step catalysed by ACACA, ELOVL2, FASN, OLAH, OXSM.
- FASN catalyses a step that precedes the step catalysed by ELOVL2, ELOVL6; OLAH [PMID 2669958, 9159116, 11756679, 15507492]; OXSM [PMID 4452359, 6137188, 7567999, 7834997, 8962082, 11750882].
- OLAH catalyses a step that precedes the step catalysed by ELOVL2, ELOVL6, OXSM.
- OXSM catalyses a step that precedes the step catalysed by ELOVL2, ELOVL6, OLAH; FASN [PMID 2396980, 3578517, 4452359, 6137188, 7567999, 7834997 and 4 more].
- Each of trans-Dec-2-enoyl-[acp], trans-Dodec-2-enoyl-[acp], trans-Hexadec-2-enoyl-[acp], trans-Tetradec-2-enoyl-[acp], 3-Oxododecanoyl-[acp], 3-Oxotetradecanoyl-[acp], acetoacetyl-[acp], (R)-3-Hydroxydodecanoyl-[acp], 5-(N,N-hexamethylene)amiloride is consumed under control of FASN.
- trans-Hex-2-enoyl-[acp] is consumed under control of FASN [PMID 7567999].
- Each of acetyl-CoA, malonyl-CoA is consumed under control of ACACA.
- Each of palmitoyl-CoA, holo-[acyl-carrier protein], 3-Oxostearoyl-[acp] is consumed under control of ELOVL2, ELOVL6, OXSM.
- Each of 3-Oxohexanoyl-[acp], (R)-3-Hydroxyhexanoyl-[acp] is consumed under control of FASN [PMID 4452359, 6137188, 7567999, 7834997, 8962082, 11750882].
- Each of acetyl-[acyl-carrier protein], Butyryl-[acp], decanoyl-[acyl-carrier protein], Hexanoyl-[acp], octanoyl-[acyl-carrier protein] is consumed under control of FASN, OXSM.
- carboxyacetyl-[acyl-carrier protein] is consumed under control of ELOVL2, ELOVL6, OXSM; FASN [PMID 11756679, 15507492].
- hydrogencarbonate is consumed under control of ACACA [PMID 7732023, 9099716, 10677481, 16854592, 17223360, 18455495 and 6 more].
- myristoyl-[acyl-carrier protein] is consumed under control of FASN, OXSM; OLAH [PMID 9159116].
- palmitoyl-[acyl-carrier protein] is consumed under control of ELOVL2, ELOVL6, FASN, OXSM; OLAH [PMID 9159116].
- trans-Dodec-2-enoyl-[acp] is used to produce (R)-3-Hydroxydodecanoyl-[acp] [PMID 7567999].
- trans-Hex-2-enoyl-[acp] is used to produce (R)-3-Hydroxyhexanoyl-[acp] [PMID 7567999].
- Each of trans-Tetradec-2-enoyl-[acp], 3-Oxotetradecanoyl-[acp] is used to produce 5-(N,N-hexamethylene)amiloride.
- acetyl-CoA is used to produce malonyl-CoA.
- palmitoyl-CoA is used to produce 3-Oxostearoyl-[acp], holo-[acyl-carrier protein].
- malonyl-CoA is used to produce acetyl-CoA.
- 3-Oxododecanoyl-[acp] is used to produce (R)-3-Hydroxydodecanoyl-[acp] [PMID 4452359, 6137188, 7567999, 7834997, 8962082, 11750882].
- 3-Oxohexanoyl-[acp] is used to produce (R)-3-Hydroxyhexanoyl-[acp] [PMID 4452359, 6137188, 7567999, 7834997, 8962082, 11750882].
- acetyl-[acyl-carrier protein] is used to produce acetoacetyl-[acp], holo-[acyl-carrier protein].
- carboxyacetyl-[acyl-carrier protein] is used to produce 3-Oxodecanoyl-[acp], 3-Oxododecanoyl-[acp], 3-Oxohexanoyl-[acp], 3-Oxooctanoyl-[acp], 3-Oxostearoyl-[acp], 3-Oxotetradecanoyl-[acp], 3-oxopalmitoyl-[acyl-carrier protein], acetoacetyl-[acp] [PMID 4452359, 6137188, 7567999, 7834997, 8962082, 11750882]; holo-[acyl-carrier protein] [PMID 4452359, 6137188, 7567999, 7834997, 8962082, 11750882 and 3 more].
- holo-[acyl-carrier protein] is used to produce palmitoyl-CoA; carboxyacetyl-[acyl-carrier protein] [PMID 4452359, 6137188, 7567999, 7834997, 8962082, 11750882 and 3 more]; palmitoyl-[acyl-carrier protein] [PMID 4452359, 6137188, 7567999, 7834997, 8962082, 9159116 and 1 more].
- Butyryl-[acp] is used to produce 3-Oxohexanoyl-[acp], holo-[acyl-carrier protein] [PMID 4452359, 6137188, 7567999, 7834997, 8962082, 11750882].
- (R)-3-Hydroxydodecanoyl-[acp] is used to produce trans-Dodec-2-enoyl-[acp] [PMID 7567999]; 3-Oxododecanoyl-[acp] [PMID 4452359, 6137188, 7567999, 7834997, 8962082, 11750882].
- (R)-3-Hydroxyhexanoyl-[acp] is used to produce trans-Hex-2-enoyl-[acp] [PMID 7567999]; 3-Oxohexanoyl-[acp] [PMID 4452359, 6137188, 7567999, 7834997, 8962082, 11750882].
- decanoyl-[acyl-carrier protein] is used to produce 3-Oxododecanoyl-[acp], holo-[acyl-carrier protein] [PMID 4452359, 6137188, 7567999, 7834997, 8962082, 11750882].
- myristoyl-[acyl-carrier protein] is used to produce 3-oxopalmitoyl-[acyl-carrier protein] [PMID 4452359, 6137188, 7567999, 7834997, 8962082, 11750882]; holo-[acyl-carrier protein] [PMID 4452359, 6137188, 7567999, 7834997, 8962082, 9159116 and 1 more]; tetradecanoic acid.
- palmitoyl-[acyl-carrier protein] is used to produce hexadecanoic acid [PMID 9159116]; holo-[acyl-carrier protein] [PMID 4452359, 6137188, 7567999, 7834997, 8962082, 9159116 and 1 more]; 3-Oxostearoyl-[acp] [PMID 4452359, 6137188, 7567999, 7834997, 8962082, 11750882].
- Hexanoyl-[acp] is used to produce 3-Oxooctanoyl-[acp], holo-[acyl-carrier protein] [PMID 4452359, 6137188, 7567999, 7834997, 8962082, 11750882].
- 5-(N,N-hexamethylene)amiloride is used to produce 3-Oxotetradecanoyl-[acp], trans-Tetradec-2-enoyl-[acp].
- octanoyl-[acyl-carrier protein] is used to produce 3-Oxodecanoyl-[acp], holo-[acyl-carrier protein] [PMID 4452359, 6137188, 7567999, 7834997, 8962082, 11750882].
- 3-Oxostearoyl-[acp] is used to produce palmitoyl-CoA; carboxyacetyl-[acyl-carrier protein], palmitoyl-[acyl-carrier protein] [PMID 4452359, 6137188, 7567999, 7834997, 8962082, 11750882].
- ACACA controls production of acetyl-CoA, malonyl-CoA.
- Each of ELOVL2, ELOVL6 controls production of 3-Oxostearoyl-[acp], carboxyacetyl-[acyl-carrier protein], holo-[acyl-carrier protein], palmitoyl-CoA, palmitoyl-[acyl-carrier protein].
- FASN controls production of (R)-3-Hydroxydodecanoyl-[acp], 3-Oxodecanoyl-[acp], 3-Oxododecanoyl-[acp], 3-Oxooctanoyl-[acp], 3-Oxotetradecanoyl-[acp], 3-oxopalmitoyl-[acyl-carrier protein], 5-(N,N-hexamethylene)amiloride, acetoacetyl-[acp], tetradecanoic acid, trans-Dec-2-enoyl-[acp], trans-Dodec-2-enoyl-[acp], trans-Hexadec-2-enoyl-[acp], trans-Tetradec-2-enoyl-[acp]; trans-Hex-2-enoyl-[acp] [PMID 7567999]; hexadecanoic acid [PMID 2669958, 11756679, 12689621, 15507492]; (R)-3-Hydroxyhexanoyl-[acp], 3-Oxohexanoyl-[acp] [PMID 4452359, 6137188, 7567999, 7834997, 8962082, 11750882]; holo-[acyl-carrier protein] [PMID 11756679, 15507492].
- OLAH controls production of hexadecanoic acid, holo-[acyl-carrier protein], oleic acid [PMID 9159116]; dodecanoic acid, octadecanoic acid, tetradecanoic acid.
- OXSM controls production of 3-Oxodecanoyl-[acp], 3-Oxododecanoyl-[acp], 3-Oxohexanoyl-[acp], 3-Oxooctanoyl-[acp], 3-Oxostearoyl-[acp], 3-Oxotetradecanoyl-[acp], 3-oxopalmitoyl-[acyl-carrier protein], acetoacetyl-[acp], carboxyacetyl-[acyl-carrier protein], holo-[acyl-carrier protein], palmitoyl-CoA, palmitoyl-[acyl-carrier protein].
- palmitoyl-CoA reacts with carboxyacetyl-[acyl-carrier protein], palmitoyl-[acyl-carrier protein].
- carbon dioxide reacts with 3-Oxostearoyl-[acp], holo-[acyl-carrier protein] [PMID 4452359, 6137188, 7567999, 7834997, 8962082, 11750882].
- acetyl-[acyl-carrier protein] reacts with carboxyacetyl-[acyl-carrier protein].
- carboxyacetyl-[acyl-carrier protein] reacts with Butyryl-[acp], Hexanoyl-[acp], decanoyl-[acyl-carrier protein], myristoyl-[acyl-carrier protein], octanoyl-[acyl-carrier protein], palmitoyl-[acyl-carrier protein] [PMID 4452359, 6137188, 7567999, 7834997, 8962082, 11750882].
- holo-[acyl-carrier protein] reacts with 3-Oxostearoyl-[acp] [PMID 4452359, 6137188, 7567999, 7834997, 8962082, 11750882].

Genes (6): ACACA, ELOVL2, ELOVL6, FASN, OLAH, OXSM
Small molecules (35): (R)-3-Hydroxydodecanoyl-[acp]; (R)-3-Hydroxyhexanoyl-[acp]; 3-Oxodecanoyl-[acp]; 3-Oxododecanoyl-[acp]; 3-Oxohexanoyl-[acp]; 3-Oxooctanoyl-[acp]; 3-Oxostearoyl-[acp]; 3-Oxotetradecanoyl-[acp]; 3-oxopalmitoyl-[acyl-carrier protein]; 5-(N,N-hexamethylene)amiloride; Butyryl-[acp]; Hexanoyl-[acp]; acetoacetyl-[acp]; acetyl-CoA; acetyl-[acyl-carrier protein]; carbon dioxide; carboxyacetyl-[acyl-carrier protein]; decanoyl-[acyl-carrier protein]; dodecanoic acid; hexadecanoic acid; holo-[acyl-carrier protein]; hydrogencarbonate; malonyl-CoA; myristoyl-[acyl-carrier protein]; octadecanoic acid; octanoyl-[acyl-carrier protein]; oleic acid; palmitoyl-CoA; palmitoyl-[acyl-carrier protein]; tetradecanoic acid; trans-Dec-2-enoyl-[acp]; trans-Dodec-2-enoyl-[acp]; trans-Hex-2-enoyl-[acp]; trans-Hexadec-2-enoyl-[acp]; trans-Tetradec-2-enoyl-[acp]